Pathway: L-valine biosynthesis
Organism: Staphylococcus aureus (strain N315)

Class: Amino-acid biosynthesis

Sub-pathway: L-valine from pyruvate
Step 2 of 4: Ketol-acid reductoisomerase (NADP(+)), gene ilvC (SA1861), UniProt P65152, EC 1.1.1.86
  (2R)-2,3-dihydroxy-3-methylbutanoate + NADP(+) = (2S)-2-acetolactate + NADPH + H(+) [RHEA:22068]
  (2R,3R)-2,3-dihydroxy-3-methylpentanoate + NADP(+) = (S)-2-ethyl-2-hydroxy-3-oxobutanoate + NADPH + H(+) [RHEA:13493]
  Cofactors: Mg(2+)
  Evidence for the pathway: by sequence model
Step 3 of 4: Dihydroxy-acid dehydratase, gene ilvD (SA1858), UniProt P65157, EC 4.2.1.9
  (2R)-2,3-dihydroxy-3-methylbutanoate => 3-methyl-2-oxobutanoate + H2O [RHEA:24809]
  (2R,3R)-2,3-dihydroxy-3-methylpentanoate => (S)-3-methyl-2-oxopentanoate + H2O [RHEA:27694]
  Cofactors: [2Fe-2S] cluster, Mg(2+)
  Function: Functions in the biosynthesis of branched-chain amino acids. Catalyzes the dehydration of (2R,3R)-2,3-dihydroxy-3-methylpentanoate (2,3-dihydroxy-3-methylvalerate) into 2-oxo-3-methylpentanoate (2-oxo-3-methylvalerate) and of (2R)-2,3-dihydroxy-3-methylbutanoate (2,3-dihydroxyisovalerate) into 2-oxo-3-methylbutanoate (2-oxoisovalerate), the penultimate precursor to L-isoleucine and L-valine, respectively.
  Evidence for the pathway: by sequence model
Step 4 of 4: Probable branched-chain-amino-acid aminotransferase, gene ilvE (SA0512), UniProt P99138, EC 2.6.1.42
  L-leucine + 2-oxoglutarate = 4-methyl-2-oxopentanoate + L-glutamate [RHEA:18321]
  L-isoleucine + 2-oxoglutarate = (S)-3-methyl-2-oxopentanoate + L-glutamate [RHEA:24801]
  L-valine + 2-oxoglutarate = 3-methyl-2-oxobutanoate + L-glutamate [RHEA:24813]
  Cofactors: pyridoxal 5'-phosphate
